Relations of Homo sapiens MIR3976 in Comparative Toxicogenomics Database, through Pathway Commons

MIR3976 is affected by paraquat [PMID 28619522].